MNXR129965: reaction in the MetaNetX namespace

Reaction: SSKQ-N-(2,4-dinitrophenyl)ethylenediamine + 2-Aminobenzoyl-KIR = 2-Aminobenzoyl-KIRSSKQ-N-(2,4-dinitrophenyl)ethylenediamine + H2O
Not balanced or not checked.
Compounds:
- SSKQ-N-(2,4-dinitrophenyl)ethylenediamine (MNXM162280; sabiorkM:25604)
- 2-Aminobenzoyl-KIR (MNXM165747; sabiorkM:25608)
- 2-Aminobenzoyl-KIRSSKQ-N-(2,4-dinitrophenyl)ethylenediamine (MNXM165748; sabiorkM:25609)
- H2O (WATER; mnx:WATER), H2O, charge 0, SMILES [H]O[H]
EC numbers: 3.4.21

The same reaction in each source database:
- SABIO-RK 10706: H2O + 2-Aminobenzoyl-KIRSSKQ-N-(2,4-dinitrophenyl)ethylenediamine = SSKQ-N-(2,4-dinitrophenyl)ethylenediamine + 2-Aminobenzoyl-KIR
